Causal activity model. Organism: Danio rerio.

1. activity of hmox1a [mutant phenotype: PMID 38671878]
   is causally upstream of or within regulation of bone mineralization [mutant phenotype: PMID 38671878]
2. activity of hmox1a [mutant phenotype: PMID 38671878]
   is causally upstream of or within regulation of reactive oxygen species biosynthetic process [mutant phenotype: PMID 38671878]

Gene products: hmox1a

Model: Regulation of bone mineralization enabled by hmox1a Drer